Pathway figure: Interactive network for the 8 enriched signaling transduction pathways
Paper: Genome-wide analysis reveals molecular convergence underlying domestication in 7 bird and mammals. Yali Hou, et al. BMC Genomics. 2020;21:204. PMC7057487, F4
Text mining of the figure suggests these Homo sapiens genes: NRG4, KIT, FGFR1, LAMC3, GSK3B, PLCG2, BRAF, RELN, ITGB1, PDGFC, GNB1, PPP2CA, IGF1R, TSC2, BRCA1, ITGA9, THBS2, ITGA2B, SHC4, NRG2, LAMC2, CAT, GRB2, CACNA1C, ATP2B2, GLI3, GRIA1, TIAM1, NF1, ADORA1, ADCY9, CACNA1D, MAPK10, PLA2G10, MC2R, CREBBP, EDNRB, PLA2G6, MAPK1, ACOX3, ATP2B1, CNGA2, PLA2G2E, PLA2G3, GRIA2, VDAC1, ITPR3, MYLK3, CDH1, TAOK1, NFATC3, PRKCZ, KCNMA1, STK3, KRIT1, PRKG2, CACNA2D1, IL1A, DUSP6, PTPRR

Caption: The interactive network for the 8 enriched signaling transduction pathways. The network was constructed according to the interaction relationships annotated in KEGG database. Each oval represents a signaling transduction pathway. The ovals with pink fillings represent the significantly shared pathways in 5–7 domesticated species. The positively selected genes (PSGs) within the signaling pathways are labeled around the ovals with different colors for distinct species. The red color indicates PSGs identified in at least 2 species. GPCR: G protein-coupled receptor; RTK: Receptor tyrosine kinase
